alpha-Tocopherol (part 3 of 3)
Rattus norvegicus, Comparative Toxicogenomics Database, MeSH D024502

- [Methionine co-treated with Thiamine co-treated with Niacinamide co-treated with alpha-Tocopherol co-treated with Zinc] inhibits the reaction [[Isoniazid co-treated with Rifampin co-treated with Ethambutol co-treated with Pyrazinamide] results in increased lipid catabolic process], in Testis (PMID 27919644)
- sodium-4,5-dihydroxy-1,3-benzene disulfonate promotes the reaction [alpha-Tocopherol inhibits the reaction [beryllium nitrate results in increased lipid catabolic process]], in Liver (PMID 17429802)
- sodium-4,5-dihydroxy-1,3-benzene disulfonate promotes the reaction [alpha-Tocopherol inhibits the reaction [beryllium nitrate results in increased lipid catabolic process]], in Kidney (PMID 17429802)
- alpha-Tocopherol inhibits the reaction [[Camptothecin results in increased lipid oxidation] which results in increased abundance of Malondialdehyde], in Heart (PMID 25304969)
- alpha-Tocopherol inhibits the reaction [[Chlorpyrifos results in increased lipid oxidation] which results in increased abundance of Lipid Peroxides], in Lung (PMID 25233897)
- alpha-Tocopherol inhibits the reaction [[Flavin Mononucleotide co-treated with Sodium Chloride co-treated with Edetic Acid co-treated with ammonium ferrous sulfate co-treated with NADP metabolite co-treated with Enzymes and Coenzymes] results in increased lipid oxidation] (PMID 106178)
- alpha-Tocopherol inhibits the reaction [[[Flavin Mononucleotide co-treated with Sodium Chloride co-treated with Edetic Acid co-treated with ammonium ferrous sulfate co-treated with NADP metabolite co-treated with Enzymes and Coenzymes] results in increased lipid oxidation] which results in increased abundance of Malondialdehyde] (PMID 106178)
- alpha-Tocopherol inhibits the reaction [Nerve Growth Factors deficiency results in increased lipid oxidation], in Hippocampus, Neurons, Cells, Cultured (PMID 10428045)
- alpha-Tocopherol inhibits the reaction [[Nerve Growth Factors deficiency results in increased lipid oxidation] which results in increased abundance of Thiobarbituric Acid Reactive Substances], in Hippocampus, Neurons, Cells, Cultured (PMID 10428045)
- alpha-Tocopherol inhibits the reaction [Sodium Fluoride results in increased lipid oxidation], in Spermatozoa (PMID 21089161)
- alpha-Tocopherol inhibits the reaction [[Sodium Fluoride results in increased lipid oxidation] which results in increased abundance of Thiobarbituric Acid Reactive Substances], in Spermatozoa (PMID 21089161)
- alpha-Tocopherol results in decreased lipid oxidation, in Esophagus (PMID 18547560)
- [alpha-Tocopherol results in decreased lipid oxidation] which results in decreased abundance of Malondialdehyde, in Esophagus (PMID 18547560)
- [Curcumin co-treated with alpha-Tocopherol] inhibits the reaction [[Chlorpyrifos results in increased lipid oxidation] which results in increased abundance of Lipid Peroxides], in Lung (PMID 25233897)
- [Selenium co-treated with retinol acetate co-treated with Ascorbic Acid co-treated with alpha-Tocopherol] inhibits the reaction [[Cadmium results in increased lipid oxidation] which results in increased abundance of Malondialdehyde], in Testis (PMID 33372294)
- [Sodium Selenite co-treated with alpha-Tocopherol] inhibits the reaction [bisphenol A results in increased lipid oxidation], in Liver (PMID 30057697)
- [Sodium Selenite co-treated with alpha-Tocopherol] inhibits the reaction [[bisphenol A results in increased lipid oxidation] which results in increased abundance of Malondialdehyde], in Liver (PMID 30057697)
- [Ascorbic Acid co-treated with alpha-Tocopherol] inhibits the reaction [sodium arsenite affects lymphocyte homeostasis], in Thymus Gland, Lymphocytes (PMID 37704839)
- [Ascorbic Acid co-treated with alpha-Tocopherol] inhibits the reaction [sodium arsenite affects lymphocyte homeostasis], in Blood (PMID 37704839)
- alpha-Tocopherol affects membrane lipid catabolic process, in Mitochondria, Liver (PMID 9175849)
- alpha-Tocopherol affects membrane lipid catabolic process, in Microsomes, Liver (PMID 9175849)
- alpha-Tocopherol affects the reaction [[Adenosine Diphosphate co-treated with ferrous sulfate] results in increased membrane lipid catabolic process], in Mitochondria, Liver (PMID 10068519)
- alpha-Tocopherol affects the reaction [Dehydroepiandrosterone results in increased membrane lipid catabolic process], in Microsomes, Liver (PMID 9175849)
- alpha-Tocopherol affects the reaction [Dehydroepiandrosterone results in increased membrane lipid catabolic process], in Mitochondria, Liver (PMID 9175849)
- alpha-Tocopherol inhibits the reaction [alpha-Linolenic Acid promotes the reaction [Paraquat results in increased membrane lipid catabolic process]], in Hepatocytes, Cells, Cultured (PMID 7616398)
- alpha-Tocopherol inhibits the reaction [[Ascorbic Acid co-treated with [Adenosine Diphosphate co-treated with ferric chloride]] results in increased membrane lipid catabolic process], in Microsomes, Liver (PMID 9303565)
- alpha-Tocopherol inhibits the reaction [Ascorbic Acid results in increased membrane lipid catabolic process], in Kidney (PMID 7732629)
- alpha-Tocopherol inhibits the reaction [Cadmium Chloride results in increased membrane lipid catabolic process], in Plasma (PMID 17897638)
- alpha-Tocopherol inhibits the reaction [Cadmium Chloride results in increased membrane lipid catabolic process], in Brain (PMID 17897638)
- alpha-Tocopherol inhibits the reaction [Cadmium Chloride results in increased membrane lipid catabolic process], in Liver (PMID 17897638)
- alpha-Tocopherol inhibits the reaction [Carbon Tetrachloride results in increased membrane lipid catabolic process], in Microsomes, Liver (PMID 3509882)
- alpha-Tocopherol inhibits the reaction [Cephaloridine results in increased membrane lipid catabolic process], in Kidney Cortex (PMID 4012797)
- alpha-Tocopherol inhibits the reaction [cumene hydroperoxide results in increased membrane lipid catabolic process], in Brain, Neuroglia, Cell Line, Tumor (PMID 18346863)
- alpha-Tocopherol inhibits the reaction [Doxorubicin promotes the reaction [[NADP co-treated with Iron] results in increased membrane lipid catabolic process]], in Microsomes, Liver (PMID 3169265)
- alpha-Tocopherol inhibits the reaction [ferric ammonium citrate results in increased membrane lipid catabolic process], in Myocardium, Cells, Cultured (PMID 2769018)
- alpha-Tocopherol inhibits the reaction [Hydrogen Peroxide results in increased membrane lipid catabolic process], in Kidney, Cells, Cultured (PMID 8891671)
- alpha-Tocopherol inhibits the reaction [[Hypoxanthine co-treated with XDH] results in increased membrane lipid catabolic process], in Gastric Mucosa (PMID 9199886)
- alpha-Tocopherol inhibits the reaction [[Iron co-treated with Ascorbic Acid] results in increased membrane lipid catabolic process], in Brain, Synaptosomes (PMID 11551671)
- alpha-Tocopherol inhibits the reaction [[Iron co-treated with Ascorbic Acid] results in increased membrane lipid catabolic process], in Testis, Microsomes (PMID 18758914)
- alpha-Tocopherol inhibits the reaction [[Iron co-treated with Ascorbic Acid] results in increased membrane lipid catabolic process], in Testis, Mitochondria (PMID 18758914)
- alpha-Tocopherol inhibits the reaction [iron(II)-ascorbic acid complex results in increased membrane lipid catabolic process], in Microsomes, Liver (PMID 10656290)
- alpha-Tocopherol inhibits the reaction [MB modified form results in increased membrane lipid catabolic process], in Hepatocytes (PMID 17478120)
- alpha-Tocopherol inhibits the reaction [NADP results in increased membrane lipid catabolic process], in Liver, Cell Nucleus (PMID 2794794)
- alpha-Tocopherol inhibits the reaction [NADP results in increased membrane lipid catabolic process], in Epidermis, Microsomes (PMID 6619568)
- alpha-Tocopherol inhibits the reaction [Naproxen results in increased membrane lipid catabolic process], in Microsomes, Liver (PMID 7718302)
- alpha-Tocopherol inhibits the reaction [Paraquat results in increased membrane lipid catabolic process], in Hepatocytes, Cells, Cultured (PMID 7616398)
- alpha-Tocopherol inhibits the reaction [tert-Butylhydroperoxide results in increased membrane lipid catabolic process], in Brain, Neuroglia, Cell Line, Tumor (PMID 18346863)
- alpha-Tocopherol inhibits the reaction [tert-Butylhydroperoxide results in increased membrane lipid catabolic process], in Hepatocytes, Cells, Cultured (PMID 1614414)
- alpha-Tocopherol inhibits the reaction [tert-Butylhydroperoxide results in increased membrane lipid catabolic process], in Liver (PMID 7861657)
- alpha-Tocopherol inhibits the reaction [tert-Butylhydroperoxide results in increased membrane lipid catabolic process], in Microsomes, Liver (PMID 9303565)
- alpha-Tocopherol inhibits the reaction [Tetrachlorodibenzodioxin results in increased membrane lipid catabolic process] (PMID 6506766)
- alpha-Tocopherol results in decreased membrane lipid catabolic process, in Plasma (PMID 9880131)
- alpha-Tocopherol results in decreased membrane lipid catabolic process, in Blood Vessels (PMID 9880131)
- alpha-Tocopherol results in decreased membrane lipid catabolic process, in Microsomes, Liver (PMID 1735530)
- alpha-Tocopherol results in decreased membrane lipid catabolic process, in Sciatic Nerve, Nerve Fibers, Motor Neurons (PMID 1806894)
- alpha-Tocopherol results in decreased membrane lipid catabolic process, in Kidney (PMID 8800371, 8891671)
- alpha-Tocopherol results in decreased membrane lipid catabolic process, in Heart, Mitochondria (PMID 8886485)
- alpha-Tocopherol results in decreased membrane lipid catabolic process, in Liver (PMID 12195823, 12949374, 9824855)
- alpha-Tocopherol results in decreased membrane lipid catabolic process, in Kidney, Cells (PMID 11700016)
- alpha-Tocopherol results in decreased membrane lipid catabolic process, in Brain (PMID 12195823, 12910483)
- alpha-Tocopherol results in decreased membrane lipid catabolic process, in Liver, Hepatocytes, Cell Line, Tumor (PMID 12841645)
- alpha-Tocopherol results in decreased membrane lipid catabolic process, in Liver, Microsomes (PMID 2543512)
- [Deferoxamine results in decreased degradation of alpha-Tocopherol] inhibits the reaction [tert-Butylhydroperoxide results in increased membrane lipid catabolic process], in Hepatocytes, Cells, Cultured (PMID 1614414)
- Glutathione promotes the reaction [alpha-Tocopherol inhibits the reaction [NADP results in increased membrane lipid catabolic process]], in Liver, Cell Nucleus (PMID 2794794)
- [N,N'-diphenyl-4-phenylenediamine results in decreased degradation of alpha-Tocopherol] inhibits the reaction [tert-Butylhydroperoxide results in increased membrane lipid catabolic process], in Hepatocytes, Cells, Cultured (PMID 1614414)
- [Plant Preparations co-treated with alpha-Tocopherol] results in decreased membrane lipid catabolic process, in Brain (PMID 16261993)
- alpha-Tocopherol inhibits the reaction [3,5-dichloroaniline results in decreased membrane organization], in Kidney Cortex, Cells, Cultured (PMID 26808022)
- alpha-Tocopherol inhibits the reaction [Tartrazine results in decreased memory] (PMID 28126192)
- alpha-Tocopherol inhibits the reaction [Risperidone results in increased mitochondrial depolarization], in Hepatocytes (PMID 27387968)
- [Selenium co-treated with retinol acetate co-treated with Ascorbic Acid co-treated with alpha-Tocopherol] inhibits the reaction [Cadmium results in increased necrotic cell death], in Seminiferous Tubules (PMID 33372294)
- alpha-Tocopherol inhibits the reaction [[metanil yellow results in increased negative regulation of catalase activity] which results in decreased activity of CAT protein], in Liver, Kidney (PMID 30738991)
- alpha-Tocopherol inhibits the reaction [Risperidone results in increased negative regulation of cell growth], in Hepatocytes (PMID 27387968)
- [Sodium Selenite co-treated with alpha-Tocopherol] inhibits the reaction [bisphenol A results in increased negative regulation of glutathione peroxidase activity], in Liver (PMID 30057697)
- [Methionine co-treated with Thiamine co-treated with Niacinamide co-treated with alpha-Tocopherol co-treated with Zinc] inhibits the reaction [[Isoniazid co-treated with Rifampin co-treated with Ethambutol co-treated with Pyrazinamide] results in decreased negative regulation of mitotic cell cycle], in Testis, Spermatogonia (PMID 27919644)
- alpha-Tocopherol inhibits the reaction [Sodium Fluoride results in increased negative regulation of superoxide dismutase activity], in Spermatozoa (PMID 21089161)
- alpha-Tocopherol inhibits the reaction [Tartrazine results in decreased neuron projection development], in Prefrontal Cortex, Dendrites (PMID 28126192)
- alpha-Tocopherol deficiency affects nucleolus organization, in Hepatocytes (PMID 15247049)
- [Sodium Selenite co-treated with alpha-Tocopherol] inhibits the reaction [bisphenol A affects plasma lipoprotein particle assembly], in Blood (PMID 30057697)
- [Sodium Selenite co-treated with alpha-Tocopherol] inhibits the reaction [[bisphenol A affects plasma lipoprotein particle assembly] which results in decreased abundance of Cholesterol, HDL], in Blood (PMID 30057697)
- [Sodium Selenite co-treated with alpha-Tocopherol] inhibits the reaction [[bisphenol A affects plasma lipoprotein particle assembly] which results in increased abundance of Cholesterol, LDL], in Blood (PMID 30057697)
- alpha-Tocopherol inhibits the reaction [nickel chloride affects positive regulation of apoptotic process], in Kidney Tubules, Proximal, Cell Line (PMID 24448832)
- [alpha-Tocopherol co-treated with Ascorbic Acid] inhibits the reaction [sodium arsenite results in increased positive regulation of cellular extravasation], in Spleen, Thymus Gland (PMID 39325335)
- [Sodium Selenite co-treated with alpha-Tocopherol] inhibits the reaction [bisphenol A results in increased positive regulation of cellular extravasation], in Liver, Leukocytes (PMID 30057697)
- alpha-Tocopherol results in decreased positive regulation of collagen biosynthetic process, in Esophagus, Mucous Membrane (PMID 18547560)
- [alpha-Tocopherol co-treated with Ascorbic Acid] inhibits the reaction [sodium arsenite results in increased positive regulation of collagen fibril organization], in Spleen, Thymus Gland (PMID 39325335)
- alpha-Tocopherol results in decreased positive regulation of gastric acid secretion, in Stomach (PMID 18547560)
- alpha-Tocopherol inhibits the reaction [Acrylamide results in increased positive regulation of inflammatory response], in Liver, Kidney (PMID 38242491)
- alpha-Tocopherol inhibits the reaction [Acrylamide results in increased positive regulation of lipid catabolic process], in Liver, Kidney (PMID 38242491)
- alpha-Tocopherol inhibits the reaction [Nerve Growth Factors deficiency results in decreased positive regulation of mitochondrial membrane potential], in Hippocampus, Neurons, Cells, Cultured (PMID 10428045)
- alpha-Tocopherol inhibits the reaction [Sodium Fluoride results in increased positive regulation of NAD(P)H oxidase activity], in Spermatozoa (PMID 21089161)
- alpha-Tocopherol inhibits the reaction [[Sodium Fluoride results in increased positive regulation of NAD(P)H oxidase activity] which results in increased abundance of Reactive Oxygen Species], in Spermatozoa (PMID 21089161)
- alpha-Tocopherol inhibits the reaction [Acrylamide results in increased positive regulation of necrotic cell death], in Liver (PMID 38242491)
- [Sodium Selenite co-treated with alpha-Tocopherol] inhibits the reaction [bisphenol A results in increased positive regulation of necrotic cell death], in Liver, Hepatocytes (PMID 30057697)
- alpha-Tocopherol inhibits the reaction [Nerve Growth Factors deficiency results in increased positive regulation of neuron apoptotic process], in Hippocampus, Neurons, Cells, Cultured (PMID 10428045)
- alpha-Tocopherol inhibits the reaction [Acrylamide results in increased positive regulation of reactive oxygen species biosynthetic process], in Liver, Kidney (PMID 38242491)
- alpha-Tocopherol inhibits the reaction [Nerve Growth Factors deficiency results in increased positive regulation of reactive oxygen species biosynthetic process], in Hippocampus, Neurons, Cells, Cultured (PMID 10428045)
- alpha-Tocopherol inhibits the reaction [Risperidone results in increased positive regulation of reactive oxygen species biosynthetic process], in Hepatocytes (PMID 27387968)
- alpha-Tocopherol inhibits the reaction [sodium arsenite affects positive regulation of reactive oxygen species biosynthetic process], in Mesencephalon, Cell Line (PMID 15849723)
- alpha-Tocopherol results in increased positive regulation of superoxide dismutase activity, in Esophagus (PMID 18547560)
- [alpha-Tocopherol co-treated with Ascorbic Acid] inhibits the reaction [Arsenic Trioxide results in increased reactive oxygen species biosynthetic process], in Myoblasts, Cardiac, Cell Line (PMID 29297235)
- [Ascorbic Acid co-treated with alpha-Tocopherol] inhibits the reaction [[sodium arsenite results in increased reactive oxygen species metabolic process] which results in increased abundance of Reactive Oxygen Species], in Blood, Lymphocytes (PMID 37704839)
- [Selenium co-treated with retinol acetate co-treated with Ascorbic Acid co-treated with alpha-Tocopherol] inhibits the reaction [[Cadmium results in increased reactive oxygen species metabolic process] which results in increased abundance of Reactive Oxygen Species], in Testis (PMID 33372294)
- alpha-Tocopherol affects regulation of blood pressure, in Cardiovascular System (PMID 15563877)
- alpha-Tocopherol results in increased regulation of blood pressure, in Cardiovascular System (PMID 18942769)
- [alpha-Tocopherol co-treated with Ascorbic Acid] inhibits the reaction [Arsenic Trioxide results in decreased regulation of membrane potential], in Myoblasts, Cardiac, Cell Line (PMID 29297235)
- [Vitamin E affects regulation of metabolic process] which results in increased abundance of alpha-Tocopherol, in Serum (PMID 28923436)
- [alpha-Tocopherol co-treated with Lutein] affects response to oxidative stress, in Liver (PMID 12949374)
- alpha-Tocopherol results in decreased response to oxidative stress, in Kidney (PMID 9608545)
- alpha-Tocopherol results in decreased response to oxidative stress, in Spinal Cord (PMID 20609232)
- alpha-Tocopherol results in decreased response to oxidative stress, in Aorta, Endothelium, Vascular (PMID 8739250)
- alpha-Tocopherol results in decreased response to reactive oxygen species, in Spermatozoa (PMID 21089161)
- alpha-Tocopherol inhibits the reaction [nickel chloride affects response to toxic substance], in Kidney Tubules, Proximal, Cell Line (PMID 24448832)
- alpha-Tocopherol inhibits the reaction [Proadifen results in increased response to toxic substance], in Liver (PMID 20803752)
- alpha-Tocopherol inhibits the reaction [[Proadifen results in increased response to toxic substance] which results in increased susceptibility to 2,3-dimethoxy-1,4-naphthoquinone], in Liver (PMID 20803752)
- alpha-Tocopherol results in decreased response to toxic substance, in Liver (PMID 20803752)
- [alpha-Tocopherol results in decreased response to toxic substance] which results in decreased susceptibility to 2,3-dimethoxy-1,4-naphthoquinone, in Liver (PMID 20803752)
- alpha-Tocopherol deficiency results in decreased RNA polymerase II core complex assembly, in Hepatocytes (PMID 15247049)
- [Methionine co-treated with Thiamine co-treated with Niacinamide co-treated with alpha-Tocopherol co-treated with Zinc] inhibits the reaction [[Isoniazid co-treated with Rifampin co-treated with Ethambutol co-treated with Pyrazinamide] results in decreased spermatogenesis], in Testis, Spermatocytes (PMID 27919644)
- [Selenium co-treated with retinol acetate co-treated with Ascorbic Acid co-treated with alpha-Tocopherol] inhibits the reaction [Cadmium results in decreased spermatogenesis], in Seminiferous Tubules (PMID 33372294)
- alpha-Tocopherol deficiency results in decreased spliceosomal snRNP assembly, in Hepatocytes (PMID 15247049)
- alpha-Tocopherol affects the reaction [[Copper Sulfate co-treated with flubendiamide] results in decreased superoxide dismutase activity], in Testis (PMID 27823922)
- alpha-Tocopherol affects the reaction [Copper Sulfate results in decreased superoxide dismutase activity], in Testis (PMID 27823922)
- alpha-Tocopherol affects the reaction [flubendiamide results in decreased superoxide dismutase activity], in Testis (PMID 27823922)
- alpha-Tocopherol inhibits the reaction [Chlorpyrifos results in decreased superoxide dismutase activity], in Lung (PMID 25233897)
- alpha-Tocopherol inhibits the reaction [Mercuric Chloride results in decreased superoxide dismutase activity], in Testis (PMID 32134168)
- alpha-Tocopherol promotes the reaction [Camptothecin results in increased superoxide dismutase activity], in Heart (PMID 25304969)
- [Ascorbic Acid co-treated with alpha-Tocopherol] inhibits the reaction [sodium arsenite results in decreased superoxide dismutase activity], in Spleen (PMID 37704839)
- [Ascorbic Acid co-treated with alpha-Tocopherol] inhibits the reaction [sodium arsenite results in decreased superoxide dismutase activity], in Thymus Gland (PMID 37704839)
- [Ascorbic Acid co-treated with beta Carotene co-treated with alpha-Tocopherol co-treated with Sodium Selenite] inhibits the reaction [Galactosamine results in increased superoxide dismutase activity], in Brain (PMID 31022331)
- [Curcumin co-treated with alpha-Tocopherol] inhibits the reaction [Chlorpyrifos results in decreased superoxide dismutase activity], in Lung (PMID 25233897)
- [Methionine co-treated with Thiamine co-treated with Niacinamide co-treated with alpha-Tocopherol co-treated with Zinc] inhibits the reaction [[Isoniazid co-treated with Rifampin co-treated with Ethambutol co-treated with Pyrazinamide] results in decreased superoxide dismutase activity], in Testis (PMID 27919644)
- alpha-Tocopherol inhibits the reaction [[Mercuric Chloride affects testosterone biosynthetic process] which results in decreased abundance of Dehydroepiandrosterone], in Serum (PMID 32134168)
- alpha-Tocopherol inhibits the reaction [[Mercuric Chloride affects testosterone biosynthetic process] which results in decreased abundance of Testosterone], in Serum (PMID 32134168)
- [Selenium co-treated with retinol acetate co-treated with Ascorbic Acid co-treated with alpha-Tocopherol] inhibits the reaction [[Cadmium affects testosterone biosynthetic process] which results in decreased abundance of Testosterone], in Testis (PMID 33372294)
- alpha-Tocopherol inhibits the reaction [beryllium nitrate results in increased triglyceride biosynthetic process], in Kidney (PMID 17429802)
- [sodium-4,5-dihydroxy-1,3-benzene disulfonate co-treated with alpha-Tocopherol] inhibits the reaction [beryllium nitrate results in increased triglyceride biosynthetic process], in Liver (PMID 17429802)
- sodium-4,5-dihydroxy-1,3-benzene disulfonate promotes the reaction [alpha-Tocopherol inhibits the reaction [beryllium nitrate results in increased triglyceride biosynthetic process]], in Kidney (PMID 17429802)
- [Sodium Selenite co-treated with alpha-Tocopherol] inhibits the reaction [bisphenol A results in decreased triglyceride homeostasis], in Blood (PMID 30057697)
- [Sodium Selenite co-treated with alpha-Tocopherol] inhibits the reaction [[bisphenol A results in decreased triglyceride homeostasis] which results in increased abundance of Triglycerides], in Blood (PMID 30057697)
- alpha-Tocopherol inhibits the reaction [[Camptothecin affects vitamin E metabolic process] which results in decreased abundance of Vitamin E], in Heart (PMID 25304969)
- [daidzein affects vitamin E metabolic process] which results in decreased abundance of alpha-Tocopherol, in Plasma (PMID 39954026)
- epigallocatechin gallate inhibits the reaction [[Ethanol affects vitamin E metabolic process] which results in decreased abundance of alpha-Tocopherol], in Liver (PMID 20020850)
- epigallocatechin gallate inhibits the reaction [[Ethanol affects vitamin E metabolic process] which results in decreased abundance of alpha-Tocopherol], in Plasma (PMID 20020850)
- [Ethanol affects vitamin E metabolic process] which results in decreased abundance of alpha-Tocopherol, in Liver (PMID 20020850)
- [Ethanol affects vitamin E metabolic process] which results in decreased abundance of alpha-Tocopherol, in Plasma (PMID 20020850)
- [Genistein affects vitamin E metabolic process] which results in decreased abundance of alpha-Tocopherol, in Plasma (PMID 39954026)
- [[Selenium deficiency co-treated with T-2 Toxin] affects vitamin E metabolic process] which results in increased abundance of alpha-Tocopherol, in Heart (PMID 38796086)
